Simplified graphical scheme representing the effect of Caspase-8 depletion on hepatic apoptosis and steatosis in the pathogenesis of ALD
Inhibition of Caspase-8 does not protect from alcohol-induced liver apoptosis but alleviates alcoholic hepatic steatosis in mice. Fengjie Hao, et al. Cell Death Dis. 2017 Oct;8(10):e3152. PMC5680911, Figure 7

Simplified graphical scheme representing the effect of Caspase-8 depletion on hepatic apoptosis and steatosis in the pathogenesis of ALD. Left: In WT hepatocytes, EtOH exposure induces both extrinsic and intrinsic apoptosis with a favorable shift towards Caspase-8-dependent extrinsic signaling. In addition, Caspase-8 plays an unexpected and presumably non-apoptotic role in the metabolism of hepatic free fatty acids (FFA) and triglycerides (TG) thereby contributing to pronounced liver steatosis. Right: Inhibition of Caspase-8 results in abrogation of the extrinsic apoptosis pathway. Instead, alcohol-dependent reactive oxygen species (ROS) result in enhanced mitochondrial permeability transition, enhanced cytoplasmic cytochrome c release and enhanced intrinsic apoptosis signaling eventually leading to equal net apoptosis. However, lack of Caspase-8 is associated with reduced production of FFA and TG eventually leading to attenuated liver steatosis

Automatic matches of the figure's words to Homo sapiens gene names (unchecked): CYP2E1, CASP8, TG, CASP9, CASP3
